DUOX2 (Homo sapiens): relations recorded in HumanCyc
Pathway Commons derived these pairs by rule from the database's reactions. Any PMIDs belong to those reactions, and may not test the pair.

DUOX2 catalyses a step that follows the step catalysed by DNM1; DNM1L; DNM2; DNM3; LHPP; LSG1; MTG1; NADK [PMID 11594753, 15677770, 15972824]; NAXD [PMID 21994945]; NNT [PMID 10673423]; NTPCR [PMID 17291528]; PPA1 [PMID 10542310, 15533045, 15677770, 15972824]; PPA2; PRUNE1.
DUOX2 catalyses a step that precedes the step catalysed by CAT [PMID 1657986, 10666617, 12054464, 12872997, 15677770, 15972824]; EPX [PMID 10464338, 15677770, 15972824]; GPX1 [PMID 5549561, 8204670]; GPX2 [PMID 8428933, 15677770, 15802613, 15972824, 17015272, 17015273]; GPX3 [PMID 3619451, 3668526, 3693360, 9639555, 11514595, 15972824 and 2 more]; GPX5 [PMID 3619451, 3693360, 9639555, 11514595, 15972824, 18936159 and 1 more]; GPX6 [PMID 3619451, 3693360, 9639555, 11514595, 15972824, 18936159 and 1 more]; GPX7 [PMID 22157330]; GPX8; LPO [PMID 265188, 348097, 352945, 396883, 3349029, 8120219 and 19 more]; PRDX1; PRDX2; PXDN [PMID 11514595, 15951440, 15972824, 19729652, 22842973, 22976969 and 2 more]; PXDNL; TPO [PMID 67547, 1722671, 11514595, 15972824].
DUOX2 controls consumption of NAD(P)H; dioxygen [PMID 11514595, 15677770, 15972824]; hydron [PMID 11514595, 15972824].
DUOX2 controls production of hydrogen peroxide [PMID 11514595, 15677770, 15972824].